SynGO synapse annotation of Pip5k1c
Organism: Mus musculus
Type: Gene Ontology causal activity model
Rationale: Fig.1: "Expression of PIP5Kγ661 in Hippocampal Neurons" - "Like postsynaptic density 95 (PSD-95) and filamentous actin (F-actin), which were concentrated in the dendritic spines, endogenous PIP5Kγ661 was enriched in dendritic spine-like protrusions (see Figures S1A-S1E available online). Endogenous PIP5Kγ661 partially colocalized with PSD-95 and F-actin (Figures 1D and 1E). Furthermore, immunoblot analysis of the subcellular fractions of adult mouse brain showed PIP5Kγ661 not only in the SV fraction, which was immunonegative for PSD-95, but also in the PSD fractions, which were immunonegative for an SV marker synaptophysin (Figure 1F). Together, these results indicate that PIP5Kγ661 localizes at least in part to postsynapses.". Experimental description: - "Culture of Hippocampal Neurons and Transfection: Hippocampi dissected from E16/17 ICR mice ..." - "Electrophysiology: Transverse hippocampal slices (300 μm thickness) were prepared from P14-21 ICR mice ..." - Overexpressed PIP5Kγ; Pip5k1c was of mouse species. Traced back to PMID:17290217: "To construct Flag- and Myc-tagged mammalian expression vectors for PIP5Kα, PIP5Kβ, PIP5Kγ635 and PIP5Kγ661, cDNAs were amplified from mouse brain total RNA using RT-PCR,.."
Gene products: Pip5k1c

Annotated activities:
1. activity of Pip5k1c [cell fractionation, cell-based assay, confocal microscopy, immunodetection assay, over expression analysis, qualitative western immunoblotting: PMID 22243752]
   occurs in: postsynaptic density (part of glutamatergic synapse (part of hippocampal formation)) [PMID 22243752]